MNXR114278: 5-phospho-alpha-D-ribose 1,2-cyclic phosphate 1-phosphohydrolase (D-ribose 2,5-bisphosphate-forming)

Reaction: alpha-D-ribose 1,2-cyclic phosphate 5-phosphate + H2O = D-ribose 2,5-bisphosphate + H(+)
Mass and charge balanced.
Compounds:
- alpha-D-ribose 1,2-cyclic phosphate 5-phosphate (MNXM13282; chebi:68687), C5H7O10P2, charge -3, SMILES O=P([O-])([O-])OC[C@H]1O[C@@H]2OP(=O)([O-])O[C@@H]2[C@@H]1O
- H2O (WATER; mnx:WATER), H2O, charge 0, SMILES [H]O[H]
- D-ribose 2,5-bisphosphate (MNXM145763; chebi:78345), C5H8O11P2, charge -4, SMILES O=P([O-])([O-])OC[C@H]1OC(O)[C@H](OP(=O)([O-])[O-])[C@@H]1O
- H(+) (MNXM1; mnx:PROTON), H, charge 1, SMILES [H+]
EC numbers: 3.1.4.57 (phosphoribosyl 1,2-cyclic phosphate 1,2-diphosphodiesterase)

The same reaction in each source database:
- KEGG R10972 (5-phospho-alpha-D-ribose 1,2-cyclic phosphate 1-phosphohydrolase (D-ribose 2,5-bisphosphate-forming)): alpha-D-Ribose 1,2-cyclic phosphate 5-phosphate + H2O <=> D-Ribose 2,5-bisphosphate
- MetaCyc RXN-14995: 5-phospho-alpha-D-ribose 1,2-cyclic phosphate + H2O => D-ribofuranose 2,5-bisphosphate + H+
- Rhea 41612: alpha-D-ribose 1,2-cyclic phosphate 5-phosphate + H2O = D-ribose 2,5-bisphosphate + H(+)
- ModelSEED rxn41058: H2O + 5-phospho-alpha-D-ribosyl 1,2-cyclic phosphate = H+ + D-ribofuranose 2,5-bisphosphate
